Pathway: NAD(+) biosynthesis
Organism: Synechococcus sp. (strain ATCC 27144 / PCC 6301 / SAUG 1402/1) (Anacystis nidulans)

Class: Cofactor biosynthesis

Sub-pathway: quinolinate from iminoaspartate
Step 1 of 1: Quinolinate synthase, gene nadA (syc0109_c), UniProt Q5N5W8, EC 2.5.1.72
  iminosuccinate + dihydroxyacetone phosphate => quinolinate + phosphate + 2 H2O + H(+) [RHEA:25888]
  Cofactors: [4Fe-4S] cluster
  Location: Cytoplasm
  Evidence for the pathway: by sequence model
